Klra1
Organism: Mus musculus
Protein name: T-cell surface glycoprotein YE1/48

Ligands in cell-cell communication lists:
- H2-D1 (H-2 class I histocompatibility antigen, D-B alpha chain): listed by Baccin 2020; membrane ligand; curators' verdict: correct; PMID 23596445